Regulon: PhrR regulon
Species: Shewanella sp MR-7
Database: RegPrecise 3
Biological process: Light-dependent DNA repair
Effector: Blue light; Adenosylcobalamin
Regulator family: MerR
Regulator locus tag: Shewmr7_1235
Regulog: PhrR - Shewanellaceae
Regulator type: Transcription factor
Regulation mode: repressor
Size: 12 genes in 2 operons
Method: comparative genomics reconstruction; positions are relative to the first gene's start codon

Regulated operons:
Operon COG3272-phrR-phr-PF10184-PF00106-PF01593-PF07103-PF02353-PF11086-FIG026291-FIG002577
  Sites: TGTACAAAAACTTGATCCTTGTACA at -70 (score 6.6); GATACAAGGAATAGCATTATGTACA at -18 (score 5.5)
  COG3272 (Shewmr7_1234): COG1683: Uncharacterized conserved protein / COG3272: Hypothetical protein YbgA
  phrR (Shewmr7_1235): Transcriptional regulator, MerR family, associated with photolyase
  phr (Shewmr7_1236): Deoxyribodipyrimidine photolyase (EC 4.1.99.3)
  PF10184 (Shewmr7_1237): Protein of unknown function DUF2358
  PF00106 (Shewmr7_1238): Oxidoreductase, short-chain dehydrogenase/reductase family (EC 1.1.1.-)
  PF01593 (Shewmr7_1239): Flavin containing amine oxidoreductase
  PF07103 (Shewmr7_1240): Protein of unknown function DUF1365
  PF02353 (Shewmr7_1241): S-adenosyl-L-methionine dependent methyltransferase, similar to cyclopropane-fatty-acyl-phospholipid synthase
  PF11086 (Shewmr7_1242): Protein of unknown function DUF2878
  FIG026291 (Shewmr7_1243): FIG026291: Hypothetical periplasmic protein
  FIG002577 (Shewmr7_1244): FIG002577: Putative lipoprotein precursor
Operon SO3420
  Site: AGTACATTGAGTTAATTTGTGTACA at -70 (score 6.4)
  SO3420 (Shewmr7_1205): cytochrome c, class II
